Possible Homo sapiens genes, matched automatically to the figure's text: ACD

Caption: (a) E. coli whole-cell bioconversion strategy and (b) itaconate synthesis pathway in A. terreus (fermentation). In the E. coli whole-cell bioconversion strategy, two enzymes involved in this pathway, aconitase and cis-aconitate decarboxylase, were overexpressed. Unlike A. terreus, E. coli has no organelles, so the reaction proceeds spontaneously without the need for intracellular transport. In A. terreus fermentation, glucose is metabolized through glycolysis and the TCA cycle. Citric acid generated by the TCA cycle is converted to cis-aconitic acid by aconitase in the cytosol. Cis-aconitic acid is transferred to the mitochondria and converted to itaconic acid by cis-aconitate decarboxylase.
Paper: Production of itaconate by whole-cell bioconversion of citrate mediated by expression of multiple cis-aconitate decarboxylase (cadA) genes in Escherichia coli. Junyoung Kim, et al. Sci Rep. 2017;7:39768. PMC5209708, F1
Pathway figure: Production of itaconate by whole-cell bioconversion of citrate mediated by expression of multiple cis-aconitate decarboxylase (cadA) genes in Escherichia coli
